Pathway figure: Giving time purpose: The S. elongatus clock in a broader network context
Paper: Giving time purpose: The S. elongatus clock in a broader network context. Ryan K. Shultzaberger, et al. Annu Rev Genet. ;49:485-505. PMC4769874, F3
Candidate Homo sapiens genes, from OCR of the figure and alias matching: PAEP, PGLS, RASA1

Caption: (A) Heatmap showing the expression of 76 genes that change more than 2-fold in ΔrpaA strains. The columns indicate the expression of these genes at morning and evening circadian time points as well as in a ΔrpaA and ΔrpaA::rpaA(D53E) strain, which has a mutation that simulates constitutively active RpaA. The column on the left of the heatmap indicates if a gene has a normal circadian expression peak at dawn (red) or dusk (blue) based on data from Vijayan et al. (). The expression data indicate that genes controlled by RpaA are normally activated in the evening and repressed in the morning. Overexpression of the constitutively active form of RpaA shifts the genes to an evening-like expression state. Correlation with the circadian timing of genes indicates that RpaA acts most strongly on dusk-peaking transcripts, and primarily activates dusk transcripts while repressing dawn transcripts. (B) Metabolic pathway diagram summarizing reactions in Glycolysis, Glycogen Metabolism, and the Pentose Phosphate Pathway. Reactions driven by genes positively regulated by RpaA are indicated in green, whereas reactions driven by genes repressed by RpaA are indicated in red. Mapping RpaA transcriptional regulation to these pathways shows the positive effect of RpaA on the oxidative phase of the Pentose Phosphate Pathway. Expression data and RpaA target genes in panels A and B were adapted from Markson et al. ().
